# COLLAGEN
Organism: Homo sapiens
Source: CellChatDB, pathway

Members (21):
- CD44, COL1A1, COL1A2, COL2A1, COL4A1, COL4A2, COL4A3, COL4A4, COL4A5, COL4A6, COL6A1, COL6A2, COL6A3, COL6A5, COL6A6, COL9A1, COL9A2, COL9A3, GP6, SDC1, SDC4